Reaction catalysed:
- a polyvinyl alcohol + n O2 = an oxidized polyvinyl alcohol + n H2O2
Rhea reactions: a polyvinyl alcohol + n O2 = an oxidized polyvinyl alcohol + n H2O2 (RHEA:21688)

This is EC 1.1.3.30, polyvinyl-alcohol oxidase.
Other names: PVA oxidase
Class: Oxidoreductases (EC 1.-.-.-) > Acting on the CH-OH group of donors (EC 1.1.-.-) > With oxygen as acceptor (EC 1.1.3.-)
